tri-o-cresyl phosphate
Mus musculus, Comparative Toxicogenomics Database, MeSH C025541

Tri-o-cresyl phosphate results in increased expression of protein:
- Atg5, Trp53 (PMID 31566301)
- Bax, Lats2 (PMID 30439503)
- Ripk1, Sarm1 (PMID 38653376)
- Becn1 (PMID 27267904)
- Calcoco2 (PMID 31100276)

Tri-o-cresyl phosphate results in decreased expression of protein:
- Gria1, Grin2b (PMID 25199799)
- Nmnat2, Stmn2 (PMID 38653376)
- Bcl2 (PMID 30439503)
- Optn (PMID 31100276)

Tri-o-cresyl phosphate analog results in decreased activity of protein:
- Ces1c, Ces1e, Ces1f, Ces1g, Ces2a (PMID 24597639)

Tri-o-cresyl phosphate results in decreased expression of mRNA:
- Ascl2, Esx1, Hand1 (PMID 31566301)
- Hsd3b1 (PMID 26794138)

Tri-o-cresyl phosphate results in decreased activity of protein:
- Ache, Bche (PMID 21767560)
- Pnpla6 (PMID 19620706)

Tri-o-cresyl phosphate affects the localization of protein:
- Dnm1l, Pink1, Sqstm1 (PMID 31100276)

Tri-o-cresyl phosphate results in increased phosphorylation of protein:
- Mlkl (PMID 38653376)
- Yap1 (PMID 30439503)

Tri-o-cresyl phosphate affects the activity of protein:
- Cat (PMID 31566301)

Tri-o-cresyl phosphate results in increased activity of protein:
- Gpt (PMID 26757727)

Tri-o-cresyl phosphate affects the expression of mRNA:
- Hand2 (PMID 31566301)

Tri-o-cresyl phosphate results in decreased phosphorylation of protein:
- Stk4 (PMID 30439503)

Interactions in context:
- [tri-o-cresyl phosphate co-treated with LHB protein] results in decreased expression of HSD3B1 mRNA (PMID 26794138)
- [zomepirac co-treated with Buthionine Sulfoximine co-treated with tri-o-cresyl phosphate] results in increased expression of ICAM1 mRNA (PMID 29154782)
- LY6G protein affects the reaction [[zomepirac co-treated with Buthionine Sulfoximine co-treated with tri-o-cresyl phosphate] results in increased expression of IL1A mRNA] (PMID 29154782)
- [zomepirac co-treated with Buthionine Sulfoximine co-treated with tri-o-cresyl phosphate] results in increased expression of IL1A mRNA (PMID 29154782)
- LY6G protein affects the reaction [[zomepirac co-treated with Buthionine Sulfoximine co-treated with tri-o-cresyl phosphate] results in increased expression of LCN2 mRNA] (PMID 29154782)
- [zomepirac co-treated with Buthionine Sulfoximine co-treated with tri-o-cresyl phosphate] results in increased expression of LCN2 mRNA (PMID 29154782)
- [tri-o-cresyl phosphate co-treated with LHB protein] results in increased expression of LHCGR mRNA (PMID 26794138)
- 1,2-bis(2-aminophenoxy)ethane N,N,N',N'-tetraacetic acid acetoxymethyl ester inhibits the reaction [tri-o-cresyl phosphate results in increased expression of and results in increased phosphorylation of MLKL protein] (PMID 38653376)
- 2-(1,3-dimethyl-2,6-dioxo-1,2,3,6-tetrahydro-7H-purin-7-yl)-N-(4-isopropylphenyl)acetamide inhibits the reaction [tri-o-cresyl phosphate results in increased expression of and results in increased phosphorylation of MLKL protein] (PMID 38653376)
- necrostatin-1 inhibits the reaction [tri-o-cresyl phosphate results in increased phosphorylation of MLKL protein] (PMID 38653376)
- 1,2-bis(2-aminophenoxy)ethane N,N,N',N'-tetraacetic acid acetoxymethyl ester inhibits the reaction [tri-o-cresyl phosphate results in decreased expression of NMNAT2 protein] (PMID 38653376)
- 2-(1,3-dimethyl-2,6-dioxo-1,2,3,6-tetrahydro-7H-purin-7-yl)-N-(4-isopropylphenyl)acetamide inhibits the reaction [tri-o-cresyl phosphate results in decreased expression of NMNAT2 protein] (PMID 38653376)
- tri-o-cresyl phosphate affects the localization of and results in decreased expression of OPA1 protein (PMID 31100276)
- tri-o-cresyl phosphate results in increased expression of and affects the localization of PRKN protein (PMID 31100276)
- 1,2-bis(2-aminophenoxy)ethane N,N,N',N'-tetraacetic acid acetoxymethyl ester inhibits the reaction [tri-o-cresyl phosphate results in increased expression of and results in increased phosphorylation of RIPK1 protein] (PMID 38653376)
- 2-(1,3-dimethyl-2,6-dioxo-1,2,3,6-tetrahydro-7H-purin-7-yl)-N-(4-isopropylphenyl)acetamide inhibits the reaction [tri-o-cresyl phosphate results in increased expression of and results in increased phosphorylation of RIPK1 protein] (PMID 38653376)
- [zomepirac co-treated with Buthionine Sulfoximine co-treated with tri-o-cresyl phosphate] results in increased expression of S100A9 mRNA (PMID 29154782)
- 1,2-bis(2-aminophenoxy)ethane N,N,N',N'-tetraacetic acid acetoxymethyl ester inhibits the reaction [tri-o-cresyl phosphate results in increased expression of SARM1 protein] (PMID 38653376)
- 2-(1,3-dimethyl-2,6-dioxo-1,2,3,6-tetrahydro-7H-purin-7-yl)-N-(4-isopropylphenyl)acetamide inhibits the reaction [tri-o-cresyl phosphate results in increased expression of SARM1 protein] (PMID 38653376)
- tri-o-cresyl phosphate results in increased expression of and results in increased phosphorylation of SQSTM1 protein (PMID 31100276)
- 1,2-bis(2-aminophenoxy)ethane N,N,N',N'-tetraacetic acid acetoxymethyl ester inhibits the reaction [tri-o-cresyl phosphate results in decreased expression of STMN2 protein] (PMID 38653376)
- 2-(1,3-dimethyl-2,6-dioxo-1,2,3,6-tetrahydro-7H-purin-7-yl)-N-(4-isopropylphenyl)acetamide inhibits the reaction [tri-o-cresyl phosphate results in decreased expression of STMN2 protein] (PMID 38653376)
- tri-o-cresyl phosphate results in decreased expression of and affects the localization of TIMM23 protein (PMID 31100276)
- tri-o-cresyl phosphate results in decreased expression of and affects the localization of TOMM20 protein (PMID 31100276)

Effects on cell and tissue processes:
- [zomepirac co-treated with Buthionine Sulfoximine co-treated with tri-o-cresyl phosphate] results in decreased adult locomotory behavior (PMID 29154782)
- tri-o-cresyl phosphate results in increased apoptotic process, in Ovarian Follicle (PMID 30439503)
- tri-o-cresyl phosphate results in increased autophagosome assembly, in Leydig Cells, Cell Line, Cytoplasm (PMID 27267904)
- tri-o-cresyl phosphate results in increased autophagy, in Leydig Cells, Cell Line, Cytoplasm (PMID 27267904)
- 1,2-bis(2-aminophenoxy)ethane N,N,N',N'-tetraacetic acid acetoxymethyl ester inhibits the reaction [tri-o-cresyl phosphate results in decreased axonal growth cone], in Brain, Neural Stem Cells (PMID 38653376)
- tri-o-cresyl phosphate results in decreased axonal growth cone, in Brain, Neural Stem Cells, Cell Line, Tumor (PMID 38653376)
- tri-o-cresyl phosphate results in decreased axon extension, in Neurons, Cell Line, Tumor (PMID 31100276)
- Acetylcysteine inhibits the reaction [tri-o-cresyl phosphate results in decreased cell population proliferation], in Liver, Cell Line, Tumor (PMID 26757727)
- tri-o-cresyl phosphate results in decreased cell population proliferation, in Liver, Cell Line, Tumor (PMID 26757727)
- Acetylcysteine inhibits the reaction [tri-o-cresyl phosphate results in decreased cellular metabolic process], in Leydig Cells, Cell Line (PMID 27267904)
- tri-o-cresyl phosphate results in decreased cellular metabolic process, in Leydig Cells, Cell Line (PMID 27267904)
- tri-o-cresyl phosphate results in decreased embryo implantation, in Uterus (PMID 31566301)
- [tri-o-cresyl phosphate affects the localization of and results in decreased expression of OPA1 protein] which results in decreased establishment of protein localization to mitochondrion, in Neurons, Cell Line, Tumor, Cytoplasm (PMID 31100276)
- [tri-o-cresyl phosphate affects the localization of and results in decreased expression of TIMM23 protein] which results in decreased establishment of protein localization to mitochondrion, in Neurons, Cell Line, Tumor, Cytoplasm (PMID 31100276)
- [tri-o-cresyl phosphate affects the localization of and results in decreased expression of TOMM20 protein] which results in decreased establishment of protein localization to mitochondrion, in Neurons, Cell Line, Tumor, Cytoplasm (PMID 31100276)
- [tri-o-cresyl phosphate affects the localization of DNM1L protein] which results in increased establishment of protein localization to mitochondrion, in Neurons, Cell Line, Tumor, Mitochondria (PMID 31100276)
- [tri-o-cresyl phosphate affects the localization of PINK1 protein] which results in increased establishment of protein localization to mitochondrion, in Neurons, Cell Line, Tumor, Mitochondria (PMID 31100276)
- [tri-o-cresyl phosphate affects the localization of PRKN protein] which results in increased establishment of protein localization to mitochondrion, in Neurons, Cell Line, Tumor, Mitochondria (PMID 31100276)
- [tri-o-cresyl phosphate affects the localization of SQSTM1 protein] which results in increased establishment of protein localization to mitochondrion, in Neurons, Cell Line, Tumor, Mitochondria (PMID 31100276)
- tri-o-cresyl phosphate results in increased estrogen secretion, in Serum (PMID 30439503)
- tri-o-cresyl phosphate results in decreased glutathione biosynthetic process, in Liver (PMID 26757727)
- tri-o-cresyl phosphate results in decreased glutathione biosynthetic process, in Liver, Cell Line, Tumor (PMID 26757727)
- tri-o-cresyl phosphate results in decreased glutathione biosynthetic process, in Leydig Cells, Cell Line (PMID 27267904)
- tri-o-cresyl phosphate results in decreased glutathione peroxidase activity, in Liver (PMID 26757727)
- tri-o-cresyl phosphate results in decreased glutathione peroxidase activity, in Liver, Cell Line, Tumor (PMID 26757727)
- tri-o-cresyl phosphate results in decreased glutathione peroxidase activity, in Leydig Cells, Cell Line (PMID 27267904)
- tri-o-cresyl phosphate results in increased hydrogen peroxide biosynthetic process, in Placenta (PMID 31566301)
- tri-o-cresyl phosphate results in decreased labyrinthine layer development, in Uterus, Placenta (PMID 31566301)
- tri-o-cresyl phosphate results in increased L-aspartate:2-oxoglutarate aminotransferase activity, in Liver (PMID 26757727)
- tri-o-cresyl phosphate results in increased lipid catabolic process, in Liver (PMID 26757727)
- tri-o-cresyl phosphate results in increased lipid catabolic process, in Liver, Cell Line, Tumor (PMID 26757727)
- tri-o-cresyl phosphate results in increased lipid catabolic process, in Placenta (PMID 31566301)
- tri-o-cresyl phosphate results in increased lipid catabolic process, in Leydig Cells, Cell Line (PMID 27267904)
- [tri-o-cresyl phosphate results in increased lipid catabolic process] which results in increased abundance of Malondialdehyde, in Placenta (PMID 31566301)
- [tri-o-cresyl phosphate results in increased lipid catabolic process] which results in increased abundance of Malondialdehyde, in Leydig Cells, Cell Line (PMID 27267904)
- tri-o-cresyl phosphate results in decreased mitochondrion organization, in Neurons, Cell Line, Tumor, Mitochondria (PMID 31100276)
- tri-o-cresyl phosphate results in increased mitophagy, in Neurons, Cell Line, Tumor, Mitochondria (PMID 31100276)
- [zomepirac co-treated with Buthionine Sulfoximine co-treated with tri-o-cresyl phosphate] affects monocyte homeostasis, in Blood (PMID 29154782)
- tri-o-cresyl phosphate results in decreased neuron projection extension, in Embryo, Mammalian, Brain, Neurons (PMID 25199799)
- LY6G protein affects the reaction [[zomepirac co-treated with Buthionine Sulfoximine co-treated with tri-o-cresyl phosphate] affects neutrophil homeostasis], in Blood (PMID 29154782)
- [zomepirac co-treated with Buthionine Sulfoximine co-treated with tri-o-cresyl phosphate] affects neutrophil homeostasis, in Blood (PMID 29154782)
- LY6G protein affects the reaction [[zomepirac co-treated with Buthionine Sulfoximine co-treated with tri-o-cresyl phosphate] results in increased neutrophil migration], in Kidney (PMID 29154782)
- [zomepirac co-treated with Buthionine Sulfoximine co-treated with tri-o-cresyl phosphate] results in increased neutrophil migration, in Kidney (PMID 29154782)
- tri-o-cresyl phosphate results in decreased ovarian follicle development, in Ovarian Follicle (PMID 30439503)
- YAP1 protein inhibits the reaction [tri-o-cresyl phosphate results in decreased ovarian follicle development], in Ovarian Follicle (PMID 30439503)
- tri-o-cresyl phosphate results in increased positive regulation of cell death, in Embryo, Mammalian, Brain, Neurons (PMID 25199799)
- 1,2-bis(2-aminophenoxy)ethane N,N,N',N'-tetraacetic acid acetoxymethyl ester inhibits the reaction [tri-o-cresyl phosphate results in increased positive regulation of necroptotic process], in Brain, Neural Stem Cells, Cell Line, Tumor (PMID 38653376)
- mitoquinone inhibits the reaction [tri-o-cresyl phosphate results in increased positive regulation of necroptotic process], in Brain, Neural Stem Cells, Cell Line, Tumor (PMID 38653376)
- necrostatin-1 inhibits the reaction [tri-o-cresyl phosphate results in increased positive regulation of necroptotic process], in Brain, Neural Stem Cells, Cell Line, Tumor (PMID 38653376)
- tri-o-cresyl phosphate results in increased positive regulation of necroptotic process, in Brain, Neural Stem Cells, Cell Line, Tumor (PMID 38653376)
- tri-o-cresyl phosphate inhibits the reaction [LHB protein results in increased positive regulation of progesterone secretion], in Leydig Cells, Cell Line, Tumor (PMID 26794138)
- tri-o-cresyl phosphate results in increased positive regulation of superoxide anion generation, in Leydig Cells, Cell Line, Tumor (PMID 26794138)
- tri-o-cresyl phosphate results in decreased progesterone secretion, in Serum (PMID 30439503)
- tri-o-cresyl phosphate results in increased reactive oxygen species biosynthetic process, in Neurons, Cell Line, Tumor (PMID 31100276)
- tri-o-cresyl phosphate affects regulation of mitochondrial membrane potential, in Neurons, Cell Line, Tumor, Mitochondria (PMID 31100276)
- tri-o-cresyl phosphate results in decreased spongiotrophoblast layer development, in Uterus, Placenta (PMID 31566301)
- tri-o-cresyl phosphate affects superoxide dismutase activity, in Placenta (PMID 31566301)
- tri-o-cresyl phosphate results in decreased superoxide dismutase activity, in Liver (PMID 26757727)
- tri-o-cresyl phosphate results in decreased superoxide dismutase activity, in Liver, Cell Line, Tumor (PMID 26757727)
- tri-o-cresyl phosphate results in decreased superoxide dismutase activity, in Leydig Cells, Cell Line (PMID 27267904)
- tri-o-cresyl phosphate results in decreased testosterone secretion, in Leydig Cells, Cell Line (PMID 27267904)
- LY6G protein affects the reaction [[zomepirac co-treated with Buthionine Sulfoximine co-treated with tri-o-cresyl phosphate] results in increased vacuole organization], in Kidney Tubules, Proximal (PMID 29154782)
- [zomepirac co-treated with Buthionine Sulfoximine co-treated with tri-o-cresyl phosphate] results in increased vacuole organization, in Kidney Tubules, Proximal (PMID 29154782)
